EC 1.14.13.105: monocyclic monoterpene ketone monooxygenase

Reaction catalysed:
- (1R,4S)-menthone + NADPH + O2 + H(+) = (4R,7S)-7-isopropyl-4-methyloxepan-2-one + NADP(+) + H2O
- dihydrocarvone + NADPH + O2 + H(+) = 4-isopropenyl-7-methyloxepan-2-one + NADP(+) + H2O
- dihydrocarvone + NADPH + O2 + H(+) = 6-isopropenyl-3-methyloxepan-2-one + NADP(+) + H2O
- 1-hydroxylimonen-2-one + NADPH + O2 = 3-isopropenyl-6-oxoheptanoate + NADP(+) + H2O
Other names: 1-hydroxy-2-oxolimonene 1,2-monooxygenase; dihydrocarvone 1,2-monooxygenase; MMKMO
Comments:
- This Baeyer-Villiger monooxygenase enzyme from the Gram-positive bacterium Rhodococcus erythropolis DCL14 has wide substrate specificity, catalyzing the lactonization of a large number of monocyclic monoterpene ketones and substituted cyclohexanones.
- Both (1R,4S)- and (1S,4R)-1-hydroxymenth-8-en-2-one are metabolized, with the lactone product spontaneously rearranging to form 3-isopropenyl-6-oxoheptanoate.
Class: Oxidoreductases (EC 1.-.-.-) > Acting on paired donors, with incorporation or reduction of molecular oxygen. The oxygen incorporated need not be derived from O2 (EC 1.14.-.-) > With NADH or NADPH as one donor, and incorporation of one atom of oxygen (EC 1.14.13.-)
Rhea reactions: (1R,4S)-menthone + NADPH + O2 + H(+) = (4R,7S)-7-isopropyl-4-methyloxepan-2-one + NADP(+) + H2O (RHEA:32431); dihydrocarvone + NADPH + O2 + H(+) = 4-isopropenyl-7-methyloxepan-2-one + NADP(+) + H2O (RHEA:32435); dihydrocarvone + NADPH + O2 + H(+) = 6-isopropenyl-3-methyloxepan-2-one + NADP(+) + H2O (RHEA:32583); (1R,4R)-dihydrocarvone + NADPH + O2 + H(+) = (3R,6R)-6-isopropenyl-3-methyloxepan-2-one + NADP(+) + H2O (RHEA:32587); (1R,4R)-dihydrocarvone + NADPH + O2 + H(+) = (4R,7R)-4-isopropenyl-7-methyloxepan-2-one + NADP(+) + H2O (RHEA:52824); (1S,4R)-isodihydrocarvone + NADPH + O2 + H(+) = (3S,6R)-6-isopropenyl-3-methyloxepan-2-one + NADP(+) + H2O (RHEA:52828); (1S,4R)-1-hydroxylimonen-2-one + NADPH + O2 + H(+) = (4R,7R)-7-hydroxy-4-isopropenyl-7-methyloxepan-2-one + NADP(+) + H2O (RHEA:53408); (1R,4S)-1-hydroxylimonen-2-one + NADPH + O2 + H(+) = (4S,7S)-7-hydroxy-4-isopropenyl-7-methyloxepan-2-one + NADP(+) + H2O (RHEA:53412); (4S,7S)-7-hydroxy-4-isopropenyl-7-methyloxepan-2-one = (3S)-3-isopropenyl-6-oxoheptanoate + H(+) (RHEA:54876); (4R,7R)-7-hydroxy-4-isopropenyl-7-methyloxepan-2-one = (3R)-3-isopropenyl-6-oxoheptanoate + H(+) (RHEA:54880); 1-hydroxylimonen-2-one + NADPH + O2 = 3-isopropenyl-6-oxoheptanoate + NADP(+) + H2O (RHEA:55004); (1R,4S)-1-hydroxylimonen-2-one + NADPH + O2 = (3S)-3-isopropenyl-6-oxoheptanoate + NADP(+) + H2O (RHEA:55008); (1S,4R)-1-hydroxylimonen-2-one + NADPH + O2 = (3R)-3-isopropenyl-6-oxoheptanoate + NADP(+) + H2O (RHEA:55012)
Cofactors recorded on its proteins: FAD (1)
Pathways recorded on its proteins:
- Terpene metabolism; monoterpene degradation (1)

Swiss-Prot proteins (1 in 1 organisms):
- Rhodococcus erythropolis (Arthrobacter picolinophilus): P82679
